# SNARE complex (Snap25, Stx3, Vamp8)
Organism: Rattus norvegicus
Source: CORUM 5.0

Subunits:
Snap25
Stx3
Vamp8